A biochemical reaction

Equation
Orthophosphate + Oxaloacetate <=> H2O + Phosphoenolpyruvate + CO2

Compounds
- H2O (C00001, H2O)
- Orthophosphate (C00009, H3PO4)
- CO2 (C00011, CO2)
- Oxaloacetate (C00036, C4H4O5)
- Phosphoenolpyruvate (C00074, C3H5O6P)

Substrate-product pairs
- Oxaloacetate / Phosphoenolpyruvate (RC02741)

Pathways
- Pyruvate metabolism (map00620)
- Methane metabolism (map00680)
- Carbon fixation by Calvin cycle (map00710)
- Other carbon fixation pathways (map00720)
- Metabolic pathways (map01100)
- Microbial metabolism in diverse environments (map01120)
- Carbon metabolism (map01200)

Modules
- CAM (Crassulacean acid metabolism), dark (M00168)
- C4-dicarboxylic acid cycle, phosphoenolpyruvate carboxykinase type (M00170)
- C4-dicarboxylic acid cycle, NAD - malic enzyme type (M00171)
- C4-dicarboxylic acid cycle, NADP - malic enzyme type (M00172)
- Reductive citrate cycle (Arnon-Buchanan cycle) (M00173)
- Formaldehyde assimilation, serine pathway (M00346)
- Dicarboxylate-hydroxybutyrate cycle (M00374)

The reaction described above: phosphate:oxaloacetate carboxy-lyase (adding phosphate;phosphoenolpyruvate-forming)
KEGG reaction R00345

Enzymes
- phosphoenolpyruvate carboxylase (EC 4.1.1.31)

Orthologs
- phosphoenolpyruvate carboxylase (ppc, K01595): Arabidopsis PPC1, PPC4, PPC2, PPC3; E. coli ppc
